MNXR144729: 1-acylglycerol-3-phosphate O-acyltransferase

Reaction: 3 tetradecanoyl-CoA (MNXM1104283) + 3 octadecanoyl-CoA (MNXM1104352) + 10 hexadecanoyl-CoA (MNXM1106160) + 1 Acyl sn glycerol 3 phsophate (MNXM6656) + 34 Anteiso-C15:0 CoA (MNXM8304) + 17 Anteiso-C17:0 CoA (MNXM8305) + Iso-C14:0 CoA (MNXM8749) + 20 Iso-C15:0 CoA (MNXM8751) + 5 Iso-C16:0 CoA (MNXM8753) + 7 Iso-C17:0 CoA (MNXM8755) = 1,2-diacyl-sn-glycerol 3-phosphate (MNXM1107828) + 100 CoA (MNXM727276)
Not balanced or not checked.
Compounds:
- tetradecanoyl-CoA (MNXM1104283; chebi:57385), C35H58N7O17P3S, charge -4, SMILES CCCCCCCCCCCCCC(=O)SCCNC(=O)CCNC(=O)[C@H](O)C(C)(C)COP(=O)([O-])OP(=O)([O-])OC[C@H]1O[C@@H](N2C=NC3=C2N=CN=C3N)[C@H](O)[C@@H]1OP(=O)([O-])[O-]
- octadecanoyl-CoA (MNXM1104352; chebi:57394), C39H66N7O17P3S, charge -4, SMILES CCCCCCCCCCCCCCCCCC(=O)SCCNC(=O)CCNC(=O)[C@H](O)C(C)(C)COP(=O)([O-])OP(=O)([O-])OC[C@H]1O[C@@H](N2C=NC3=C2N=CN=C3N)[C@H](O)[C@@H]1OP(=O)([O-])[O-]
- hexadecanoyl-CoA (MNXM1106160; chebi:57379), C37H62N7O17P3S, charge -4, SMILES CCCCCCCCCCCCCCCC(=O)SCCNC(=O)CCNC(=O)[C@H](O)C(C)(C)COP(=O)([O-])OP(=O)([O-])OC[C@H]1O[C@@H](N2C=NC3=C2N=CN=C3N)[C@H](O)[C@@H]1OP(=O)([O-])[O-]
- 1 Acyl sn glycerol 3 phsophate (MNXM6656; biggM:1ag3p_BS)
- Anteiso-C15:0 CoA (MNXM8304; seedM:cpd15805)
- Anteiso-C17:0 CoA (MNXM8305; seedM:cpd15802)
- Iso-C14:0 CoA (MNXM8749; seedM:cpd15803)
- Iso-C15:0 CoA (MNXM8751; seedM:cpd15804)
- Iso-C16:0 CoA (MNXM8753; seedM:cpd15806)
- Iso-C17:0 CoA (MNXM8755; seedM:cpd15801)
- 1,2-diacyl-sn-glycerol 3-phosphate (MNXM1107828; seedM:cpd11422), C5H5O8P*2, charge -2, SMILES [*]C(=O)OCC(COP(=O)([O-])[O-])OC([*])=O
- CoA (MNXM727276; chebi:57287), C21H32N7O16P3S, charge -4, SMILES CC(C)(COP(=O)([O-])OP(=O)([O-])OC[C@H]1O[C@@H](N2C=NC3=C2N=CN=C3N)[C@H](O)[C@@H]1OP(=O)([O-])[O-])[C@@H](O)C(=O)NCCC(=O)NCCS
EC numbers: 2.3.1.51 (1-acylglycerol-3-phosphate O-acyltransferase)

The same reaction in each source database:
- ModelSEED rxn10403 (1-acylglycerol-3-phosphate O-acyltransferase; AGPATr_BS): 0.1 Palmitoyl-CoA + 0.03 strcoa + 0.03 Myristoyl-CoA + 0.01 1ag3p_BS + 0.07 Iso-C17:0 CoA + 0.17 Anteiso-C17:0 CoA + 0.01 Iso-C14:0 CoA + 0.2 Iso-C15:0 CoA + 0.34 Anteiso-C15:0 CoA + 0.05 Iso-C16:0 CoA = CoA + 0.01 1,2-diacyl-sn-glycerol 3-phosphate
